Possible Homo sapiens genes, matched automatically to the figure's text: GSDMD, IL1B, NLRP3

Caption: The pathway that Tisp40 regulates Ischemia-reperfusion induced pyroptosis in kidney.
Paper: Tisp40 Induces Tubular Epithelial Cell GSDMD-Mediated Pyroptosis in Renal Ischemia-Reperfusion Injury via NF-κB Signaling. Chengcheng Xiao, et al. Front Physiol. 2020;11:906. PMC7438479, F8
Pathway figure: Pathway that Tisp40 regulates Ischemia-reperfusion induced pyroptosis in kidney
